Data on one enzyme class from the literature (BRENDA)
Reaction: ATP + L-Fuculose = ADP + L-Fuculose 1-phosphate

Old, D.C.; Mortlock, R.P. The metabolism of D-arabinose by Salmonella typhimurium (1977), J. Gen. Microbiol., 101, 341-344.
Organisms: Salmonella enterica subsp. enterica serovar Typhimurium
Natural substrates and products: ATP + L-fuculose -> ADP + L-fuculose 1-phosphate (involved in L-fucose metabolism, inducible)
Specific activity: 0.106-1.24 µmol/min/mg (several wild-type and mutant strains)

Heath, E.C.; Ghalambor, M.A. The metabolism of L-fucose: I. The purification and properties of L-fucose kinase (1962), J. Biol. Chem., 237, 2423-2426.
Organisms: Citrobacter freundii, Escherichia coli, Escherichia coli O-111 B4
Substrates and products: ATP + D-fructose -> ADP + D-fructose 1-phosphate (phosphorylation at about 45% the rate of L-fuculose) [Escherichia coli, Citrobacter freundii, Escherichia coli O-111 B4]; ATP + D-ribulose -> ADP + D-ribulose 1-phosphate (phosphorylation at about 40% the rate of L-fuculose, not L-ribulose) [Escherichia coli, Citrobacter freundii, Escherichia coli O-111 B4]; ATP + D-xylulose -> ADP + D-xylulose 1-phosphate (phosphorylation at about 40% the rate of L-fuculose) [Escherichia coli, Citrobacter freundii, Escherichia coli O-111 B4]; ATP + L-fuculose -> ADP + L-fuculose 1-phosphate (specific for ATP, cannot be replaced by GTP, ITP, CTP or UTP, no substrates are L-fucose, D-psicose, D-tagatose, L-sorbose, 6-deoxy-L-sorbose or L-rhamnulose) [Escherichia coli, Citrobacter freundii, Escherichia coli O-111 B4]
Metals and ions: Ca2+ (activation, about 50% as efficient as Mn2+ or Mg2+) [Escherichia coli, Citrobacter freundii]; Co2+ (activation, about 50% as efficient as Mn2+ or Mg2+) [Escherichia coli, Citrobacter freundii]; Mg2+ (requirement, as efficient as Mn2+) [Escherichia coli, Citrobacter freundii]; Mn2+ (requirement, as efficient as Mg2+) [Escherichia coli, Citrobacter freundii]
KM: 1.4 mM for L-Fuculose [Citrobacter freundii]; 1.4 mM for L-Fuculose (pH 7.8, 37°C) [Escherichia coli]
Specific activity: 0.966 µmol/min/mg [Citrobacter freundii]; 0.966 µmol/min/mg (pH 7.8, 37°C) [Escherichia coli]
pH optimum: 7.8 [Escherichia coli, Citrobacter freundii]
pH range: 6-8.6 (about half-maximal activity at pH 6 and 8.6) [Escherichia coli, Citrobacter freundii]
Temperature optimum: 37 °C (assay at) [Escherichia coli, Citrobacter freundii]

Leblanc, D.J.; Mortlock, R.P. The metabolism of D-arabinose: alternate kinases for the phosphorylation of D-ribulose in Escherichia coli and Aerobacter aerogenes (1972), Arch. Biochem. Biophys., 150, 774-781.
Organisms: Escherichia coli, Klebsiella aerogenes
Natural substrates and products: ATP + L-fuculose -> ADP + L-fuculose 1-phosphate [Escherichia coli, Klebsiella aerogenes]

Enzyme: EC 2.7.1.51: L-fuculokinase.
Class: Transferases > Transferring phosphorus-containing groups > Phosphotransferases with an alcohol group as acceptor
Synonyms: kinase, L-fuculo- (phosphorylating), L-fuculose kinase
BRENDA pathways: degradation of hexoses
KEGG pathways: Fructose and mannose metabolism; Microbial metabolism in diverse environments
MetaCyc pathways: D-arabinose degradation II; L-fucose degradation I
Old 1977, Protein: wild-type and mutant strains
Leblanc 1972, Protein: K-12 mutant strain 1102 derived from parent strain 1000 [Escherichia coli]; PRL-R3, strain 176 [Klebsiella aerogenes]